Ganglioside Fuc-GM1(NeuGc)(t18:0)
=================================

SwissLipids class SLM:000758488.
Synonyms: alpha-L-fucosyl-(1->2)-beta-D-galactosyl-(1->3)-N-acetyl-beta-D-galactosaminyl-(1->4)-[alpha-N- glycoloylneuraminosyl-(2->3)]-beta-D-galactosyl-(1->4)-beta-D-glucosyl-(1<->1')-ceramide(t18:0)(1-)
Parent class: alpha-L-fucosyl-(1->2)-beta-D-galactosyl-(1->3)-N-acetyl-beta-D-galactosaminyl-(1->4)-[alpha-N- glycoloylneuraminosyl-(2->3)]-beta-D-galactosyl-(1->4)-beta-D-glucosyl-(11')-ceramide(1-)
Formula: C62H107N3O37R
SMILES: O([C@@H]1[C@H](O[C@@H](OC[C@@H]([C@@H]([C@@H](CCCCCCCCCCCCCC)O)O)NC(*)=O)[C@@H]([C@H]1O)O)CO)[C@H]2[C@@H]([C@H]([C@H]([C@H](O2)CO)O[C@H]3[C@@H]([C@H]([C@H]([C@H](O3)CO)O)O[C@H]4[C@@H]([C@H]([C@H]([C@H](O4)CO)O)O)O[C@@H]5O[C@H]([C@H]([C@H]([C@@H]5O)O)O)C)NC(C)=O)O[C@@]6(C[C@@H]([C@H]([C@@](O6)([C@@H]([C@@H](CO)O)O)[H])NC(CO)=O)O)C(=O)[O-])O
ChEBI: CHEBI:142223
Lipid structures in the class: 85